alkyl sulfatase
Rhea reaction RHEA:65748

Enzyme classification: EC 1.14.11.77, alkyl sulfatase
Equation: dodecyl sulfate + 2-oxoglutarate + O2 = dodecanal + sulfate + succinate + CO2 + H(+)
Left side:
- dodecyl sulfate: CHEBI:23872; formula C12H25O4S, charge -1; SMILES CCCCCCCCCCCCOS(=O)(=O)[O-]
- 2-oxoglutarate [2-oxoglutarate(2−)]: CHEBI:16810; formula C5H4O5, charge -2; SMILES O=C([O-])CCC(=O)C(=O)[O-]
- O2 [dioxygen]: CHEBI:15379; formula O2, charge 0; SMILES O=O
Right side:
- dodecanal: CHEBI:27836; formula C12H24O, charge 0; SMILES CCCCCCCCCCCC=O
- sulfate: CHEBI:16189; formula O4S, charge -2; SMILES O=S(=O)([O-])[O-]
- succinate [succinate(2−)]: CHEBI:30031; formula C4H4O4, charge -2; SMILES O=C([O-])CCC(=O)[O-]
- CO2 [carbon dioxide]: CHEBI:16526; formula CO2, charge 0; SMILES O=C=O
- H(+) [hydron]: CHEBI:15378; formula H, charge 1; SMILES [H+]
Reaction SMILES (left to right): CCCCCCCCCCCCOS(=O)(=O)[O-].O=C([O-])CCC(=O)C(=O)[O-].O=O>>[H]C(=O)CCCCCCCCCCC.O=S(=O)([O-])[O-].O=C([O-])CCC(=O)[O-].O=C=O.[H+]
Status: approved, chemically balanced.
Cross-references: MetaCyc RXN-20188
Specific form of: a primary linear alkyl sulfate ester + 2-oxoglutarate + O2 = an aldehyde + sulfate + succinate + CO2 + H(+) (RHEA:65716)

Literature: PMID:10913158, PMID:23762287
